RAS processing

Organism: Homo sapiens
Source: Reactome R-HSA-9648002

RAS proteins undergo several processing steps during maturation including farnesylation, carboxy-terminal cleavage and carboxymethylation, among others. These steps are required for their membrane localization and function and ultimately for their ability to activate RAF (reviewed in Gysin et al, 2011; Ahearn et al, 2018).
Evidence (PubMed): 21779505, 29311131

Part of: RAF/MAP kinase cascade

Steps, following the curated links (steps without a link are placed after those that make their inputs):

Step 1: FNTB inhibitors bind FNTA:FNTB
FNTB inhibitors + FNTA:FNTB → FNTA:FNTB:FTase inhibitors
Location: cytosol
Because prenylation is important for RAS membrane localization and function, inhibition of this step of RAS processing was viewed as a promising early therapeutic target for RAS-driven cancers (reviewed in Gysin et al, 2011). Farnesyltransferase inhibitors such as lonafarnib and tipifarnib are small molecule CaaX competitive inhibitors that inhibit cell growth of a range of cancer cell lines and tumor xenografts (Njoroge et al, 1998; End et al, 2001; Liu et al, 1998; Ashar et al, 2001). Unfortunately, the clinical use of these drugs is hampered by the fact that both KRAS and NRAS can be geranylgeranylated when FTase is inhibited, restoring membrane localization and function (Fiordalisi et al, 2003). FTase inhibitors may have clinical use in the treatment of HRAS driven cancers, such as bladder and thyroid cancers (reviewed in Gysin et al, 2011; Lu et al, 2016).
Lonafarnib is a farnesyltransferase inhibitor of growth factor signalling that prevented SARS-CoV-2 replication in Caco-2 and UKF-RC-2 cells at clinically achievable concentrations (Klann et al, 2020).
Where:
  FNTB inhibitors = any of tipifarnib, lonafarnib, BMS-214662, FTI 276, L-739,750, L-778123, LB42908
  tipifarnib = tipifarnib [Guide to Pharmacology:8025]
  lonafarnib = lonafarnib [Guide to Pharmacology:8024]
  BMS-214662 = BMS-214662 [Guide to Pharmacology:8026]
  FTI 276 = FTI 276 [Guide to Pharmacology:6531]
  L-739,750 = L-739,750 [Guide to Pharmacology:8030]
  L-778123 = L-778123 [PubChem Compound:216453]
  LB42908 = LB42908 [Guide to Pharmacology:8028]
  FNTA:FNTB = complex of FNTA(2-379), FNTB
  FNTA:FNTB:FTase inhibitors = complex of FNTB inhibitors, FNTA:FNTB
Evidence (PubMed): 32877642, 9810004, 21779505, 11196150, 11120601, 9822558, 27396271

Step 2: pro-RAS proteins are farnesylated
FPP [cytosol] + pro-RAS [cytosol] → S-Farn-proRAS [endoplasmic reticulum membrane] + PPi [cytosol]
Enzyme or catalyst: FNTA:FNTB [cytosol], protein farnesyltransferase activity (EC 2.5.1.58)
Negative regulators: FNTA:FNTB:FTase inhibitors [cytosol]
RAS proteins are isoprenylated at a CaaX motif in the hypervariable region, where a is an aliphatic amino acid and X is any amino acid (Casey et al, 1989; Dharmaiah et al, 2016; reviewed in Ahean et al, 2018). Geranylgeranylation is favoured when X is leucine, while all other amino acids at this position favour farnesylation by farnesyltransferase (Casey et al, 1989; Reid et al, 2004).
Where:
  FPP = farnesyl diphosphate
  pro-RAS = any of Ki-Ras (KRAS), proNRAS, Ras (HRAS), pro-KRAS4A, pro-KRAS4B
  S-Farn-proRAS = any of S-Farn-proKRAS, S-Farn-proNRAS, S-Farn-proHRAS, S-Farn proKRAS4A, S-Farn proKRAS4B
  S-Farn-proKRAS: with S-farnesyl-L-cysteine at 186
  S-Farn-proNRAS: with S-farnesyl-L-cysteine at 186
  S-Farn-proHRAS: with S-farnesyl-L-cysteine at 186
  S-Farn proKRAS4A: with S-farnesyl-L-cysteine at 186
  S-Farn proKRAS4B: with S-farnesyl-L-cysteine at 185
Evidence (PubMed): 27791178, 29311131, 2682646, 15451670
Followed by: step 3

Step 3: RCE1 cleaves S-Farn proRAS proteins
S-Farn-proRAS → S-Farn-RAS
Location: endoplasmic reticulum membrane
Enzyme or catalyst: PolyUb-RCE1, cysteine-type endopeptidase activity (EC 3.4.22.-)
After prenylation, RAS proteins undergo C-terminal endoproteolysis by RAS-converting enzyme I (RCE1), which removes the aaX residues of the CaaX motif (Otto et al, 1999; Hollander et al, 2000; reviewed in Hampton et al, 2018; Ahearn et al, 2018). RCE1-mediated cleavage is required for RAS plasma membrane localization and function (Michaelson et al, 2005). RCE1 is ubiquitinated in its active form, and deubiquitination by USP17L2 abrogates its catalytic activity and inhibits signaling through the RAS-RAF MAP kinase pathway (Burrows et al, 2009). RCE1 has thus been investigated as a potential therapeutic target in RAS driven disease. Despite some promising studies, the effects of RCE1 inactivation appear unpredictable and can lead to unexpected activation of RAS signaling through mechanisms that are not fully understood (Bergo et al, 2002; Aiyagari et al, 2003; Kim et al, 1999; Chen et al, 1998; Chen et al, 1999; Wahlstrom et al, 2007).
Where:
  S-Farn-RAS = any of S-Farn-KRAS, S-Farn NRAS, S-Farn-HRAS, S-Farn KRAS4A, S-Farn KRAS4B
  S-Farn-KRAS: with S-farnesyl-L-cysteine at 186
  S-Farn NRAS: with S-farnesyl-L-cysteine at 186
  S-Farn-HRAS: with S-farnesyl-L-cysteine at 186
  S-Farn KRAS4A: with S-farnesyl-L-cysteine at 186
  S-Farn KRAS4B: with S-farnesyl-L-cysteine at 185
  PolyUb-RCE1: with ubiquitinylated lysine
Evidence (PubMed): 11038283, 29424242, 10085068, 15659645, 10667208, 9851253, 12433685, 10085069, 29311131, 19188362, 11739732
Followed by: step 4

Step 4: ICMT methylates S-Farn RAS proteins
SAM [cytosol] + S-Farn-RAS [endoplasmic reticulum membrane] → S-Farn-Me RAS [endoplasmic reticulum membrane] + SAH [cytosol]
Enzyme or catalyst: ICMT:Zn2+ [endoplasmic reticulum membrane], protein C-terminal S-isoprenylcysteine carboxyl O-methyltransferase activity (EC 2.1.1.100)
Negative regulators: ICMT:Zn2+:Cysmethynil [endoplasmic reticulum membrane] (active unit: Cysmethynil)
RAS proteins undergo C-terminal carboxymethylation by isoprenylcysteine methyltransferase (ICMT) (Yang et al, 2011; Dharmaiah et al, 2016; reviewed in Gysin et al, 2011; Ahearn et al, 2018). LIke prenylation, methylation is required for plasma membrane localization and function of RAS proteins, and disruption of ICMT or interference with the methylation reaction inhibits cell growth and KRAS-dependent transformation (Chiu et al, 2004; Michaelson et al, 2005; Bergo et al, 2004; Wahlstrom et al, 2008; Winter-Vann et al, 2003). Consistent with this, a number of small molecule inhibitors of ICMT have been shown to decrease tumor proliferation (Wang et al, 2009; Manu et al, 2017; Sun et al, 2016).
Where:
  SAM = S-adenosyl-L-methionine zwitterion
  S-Farn-Me RAS = any of S-Farn-Me HRAS, S-Farn-Me KRAS, S-Farn-Me NRAS, S-Farn-Me KRAS4B, S-Farn-Me KRAS4A
  S-Farn-Me HRAS: with S-farnesyl-L-cysteine methyl ester at 186
  S-Farn-Me KRAS: with S-farnesyl-L-cysteine methyl ester at 186
  S-Farn-Me NRAS: with S-farnesyl-L-cysteine methyl ester at 186
  S-Farn-Me KRAS4B: with S-farnesyl-L-cysteine methyl ester at 185
  S-Farn-Me KRAS4A: with S-farnesyl-L-cysteine methyl ester at 186
  SAH = S-adenosyl-L-homocysteine zwitterion
  ICMT:Zn2+ = complex of ICMT, Zn2+
  ICMT:Zn2+:Cysmethynil = complex of ICMT:Zn2+, Cysmethynil
  Cysmethynil = Cysmethynil [PubChem Compound:6918831]
Evidence (PubMed): 26706195, 15659645, 22195972, 27791178, 12750467, 21779505, 29311131, 14966563, 28167504, 14660603, 20622895, 18502828
Followed by: step 5, step 15

Step 5: Mature S-Farn-Me KRAS4B translocates to plasma membrane
S-Farn-Me KRAS4B [endoplasmic reticulum membrane] → S-Farn-Me KRAS4B [plasma membrane]
After farnesylation, C-terminal proteolysis and carboxymethylation, KRAS4B translocates to the plasma membrane (reviewed in Gysin et al, 2011). Localization at the plasma membrane is facilitated by an electrostatic interaction between the polybasic residues in the hypervariable region of KRAS4B and the negatively charged phospholipids of the plasma membrane (Hancock et al, 1990; Yeung et al, 2008).
Evidence (PubMed): 21779505, 2208277, 18187657
Followed by: step 18, step 12, step 6

Step 6: S-Farn-Me KRAS4B binds calmodulin
CALM1:4xCa2+ [cytosol] + S-Farn-Me KRAS4B [plasma membrane] → S-Farn-Me KRAS4B:CALM1:4xCa2+ [plasma membrane]
Negative regulators: pS181-S-Farn-Me KRAS4B [plasma membrane]
KRAS4B, unique among RAS isoforms, has been shown to bind to calmodulin (Villalonga et al, 2001; Lopez-Alcala et al, 2008). This interaction is thought to decrease the affinity of KRAS4B for the plasma membrane (Fivaz and Meyer, 2005; Sidhu et al, 2003; reviewed in Ahearn et al, 2018; Nussinov et al, 2015). Interaction between oncogenic KRAS4B and calmodulin has been shown to promote tumorigenesis by interfering with the activation of CAMK2. This in turn relieves the suppression of beta-catenin dependent signaling mediated by the non-canonical WNT signaling pathway (Wang et al, 2015).
The interaction between KRAS4B and calmodulin is inhibited by PKC- or PRKG2-dependent KRAS4B phosphorylation at serine 181 (Wang et al, 2015; Alvarez-Moya et al, 2010; reviewed in Ahearn et al, 2018).
Where:
  CALM1:4xCa2+ = complex of 4 Ca2+, CALM1
  S-Farn-Me KRAS4B:CALM1:4xCa2+ = complex of CALM1:4xCa2+, S-Farn-Me KRAS4B
  pS181-S-Farn-Me KRAS4B: with S-farnesyl-L-cysteine methyl ester at 185, O-phospho-L-serine at 181
Evidence (PubMed): 26085527, 11585916, 12727204, 29311131, 20802526, 18182391, 16043511, 26590425
Followed by: step 7

Step 7: Calmodulin dissociates KRAS4B from the plasma membrane
S-Farn-Me KRAS4B:CALM1:4xCa2+ [plasma membrane] → S-Farn-Me KRAS4B:CALM1:4xCa2+ [cytosol]
Ca2+/calmodulin-binding to KRAS4B dissociates it from the plasma membrane independent of nucleotide state (Firaz et al, 2005; Sidhu et al, 2003; Sperlich et al, 2016; reviewed in Shimashu et al, 2017).
Evidence (PubMed): 28666118, 27410739, 12727204, 16043511
Followed by: step 8

Step 8: PDE6D binds S-Farn-Me KRAS4B:CALM:4 Ca2+
PDE6D + S-Farn-Me KRAS4B:CALM1:4xCa2+ → S-Farn-Me KRAS4B:CALM1:4xCa2+:PDE6D
Location: cytosol
Negative regulators: PDE6D:Deltarasin
PDE6D binds to prenylated KRAS4B after calmodulin-stimulated dissociation from the plasma membrane (Chandra et al, 2011; Zhang et al, 2004; Weise et al, 2012; Dharmaiah et al, 2016; reviewed in Schmick et al, 2015; Baehr et al, 2014). Interaction with PDE6D may facilitate the return of KRAS4B to the plasma membrane by promoting subsequent interaction with ARL2 or ARL3 (Ismail et al, 2011; Schmick et al, 2014; Sperlich et al, 2016). This pathway counters the tendency of KRAS4B to diffuse throughout the extensive endomembrane system of the cell, in a manner analogous to the dynamic palmitoylation/depalmitoylation cycle for NRAS and HRAS (Dekker et al, 2010; Rocks et al, 2010; Schmick et al, 2014; reviewed in Schmick et al, 2015).
Where:
  S-Farn-Me KRAS4B:CALM1:4xCa2+:PDE6D = complex of PDE6D, S-Farn-Me KRAS4B:CALM1:4xCa2+
  PDE6D:Deltarasin = complex of Deltarasin, PDE6D
  Deltarasin = Deltarasin [PubChem Compound:73292904]
Evidence (PubMed): 25550383, 22002721, 14561760, 22179043, 20416930, 27791178, 27410739, 22721555, 20418879, 25759176, 24725411
Followed by: step 9

Step 9: ARL2:GTP bind PDE6D on KRAS4B
ARL2:GTP + S-Farn-Me KRAS4B:CALM1:4xCa2+:PDE6D → S-Farn-Me KRAS4B:CALM1:4xCa2+:PDE6D:ARL2:GTP
Location: cytosol
ARL2:GTP binds to an allosteric site on PDE6D, promoting a conformational change in PDE6D that releases the prenyl group on KRAS4B (Ismail et al, 2011; Schmick et al, 2014; reviewed in Schmick et al, 2015). Although the details remain to be fully established, it is possible that after release from PDE6D, KRAS4B is recycled to the plasma membrane by virtue of interaction with the negatively charged membrane of recyling endosomes (Chen et al, 2010; Schmick et al, 2014; reviewed in Schmick et al, 2015).
Where:
  ARL2:GTP = complex of GTP, ARL2
  S-Farn-Me KRAS4B:CALM1:4xCa2+:PDE6D:ARL2:GTP = complex of ARL2:GTP, S-Farn-Me KRAS4B:CALM1:4xCa2+:PDE6D
Evidence (PubMed): 21170358, 22002721, 25759176, 24725411
Followed by: step 10

Step 10: KRAS4B recycles to the plasma membrane
S-Farn-Me KRAS4B:CALM1:4xCa2+:PDE6D:ARL2:GTP [cytosol] → ARL2:GTP [cytosol] + PDE6D [cytosol] + CALM1:4xCa2+ [cytosol] + S-Farn-Me KRAS4B [plasma membrane]
ARL2:GTP facilitates the release of the farnesyl group on KRAS4B by promoting a conformational change in PDE6D (Ismail et al, 2011; Schmick et al, 2014). This step is required for the proper localization of KRAS4B at the plasma membrane, but the complete details of this are not fully established. Newly liberated KRAS4B by interact with the negatively charged membrane of recycling endosome and in this way be targeted back to the plasma membrane (Chen et al, 2010; Schmick et al, 2014; reviewed in Schmick et al, 2015
Evidence (PubMed): 21170358, 22002721, 25759176, 24725411

Step 11: Deltarasin binds PDE6D
Deltarasin + PDE6D → PDE6D:Deltarasin
Location: cytosol
Deltarasin is a small molecule inhibitor of PDE6D that binds in the farnesyl-binding pocket of the enzyme and prevents interaction with KRAS4B and other farnesylated proteins (Zimmerman et al, 2013). PDE6D inhibition results in RAS protein mislocalization and reduces cellular proliferation and increase cell death in KRAS-dependent pancreatic cell lines (Zimmerman et al, 2013; reviewed in Shimansu et al, 2017). Other farnesyl-pocket binding small molecule inhibitors are also under development (Papke et al, 2016).
Evidence (PubMed): 28666118, 27094677, 23698361

Step 12: KRAS4B is phosphorylated on serine 181
ATP [cytosol] + S-Farn-Me KRAS4B [plasma membrane] → pS181-S-Farn-Me KRAS4B [plasma membrane] + ADP [cytosol]
Enzyme or catalyst: PKCZ,PRKG2 [cytosol], protein serine/threonine kinase activity (EC 2.7.11.-)
KRAS4B is phosphorylated on serine 181 by PKC theta or cGMP dependent protein kinase 2 (PRKG2) (Bivona et al, 2006; Alvarez-Moya et al, 2010; Cho et al, 2016; reviewed in Ahearn et al, 2018). Serine 181 lies in a polybasic region unique to KRAS upstream of the CaaX motif. Phosphorylation at this position decreases the affinity of KRAS4B for the membrane and promotes internalization (Bivona et al, 2006; Barcelo et al, 2013; Jang et al, 2015). S181 phosphorylation has been shown to restrict cellular proliferation and oncogenesis in part by promoting BCL2L (also known as BCL-XL)-dependent apoptosis (Bivona et al, 2006; Mohammad et al, 1998; Kollar et al, 2014). Phosphorylation at S181 may also interfere with the binding of calmodulin to KRAS4B, thus disrupting calmodulin-dependent supression of signaling downstream of RAS (Wang et al, 2001; Villalonga et al, 2001).
Where:
  PKCZ,PRKG2 = any of PRKG2 dimer:cGMP, p-5Y-PKC-theta:DAG
  PRKG2 dimer:cGMP = complex of 4 cGMP, PRKG2 dimer
  cGMP = 3',5'-cyclic GMP(1-)
  PRKG2 dimer = complex of 2 PRKG2
  p-5Y-PKC-theta:DAG = complex of p-Y90,T219,T538,S676,S695-PRKCQ, DAGs
  p-Y90,T219,T538,S676,S695-PRKCQ: with O4'-phospho-L-tyrosine at 90, O-phospho-L-threonine at 219, O-phospho-L-threonine at 538, O-phospho-L-serine at 676, O-phospho-L-serine at 695
  DAGs = diglyceride
Evidence (PubMed): 9436858, 25713064, 11585916, 23943869, 29311131, 27697864, 20802526, 16483930, 24033119, 26590425
Followed by: step 13

Step 13: pS181-S-Farn-Me KRAS4B translocates to the outer mitochondrial membrane
pS181-S-Farn-Me KRAS4B [plasma membrane] → pS181-S-Farn-Me KRAS4B [mitochondrial outer membrane]
PKC- or -PRKG2-dependent phosphorylation of KRAS4B at serine 181 promotes its trafficking to intracellular membranes, including the mitochondrial outer membrane where it interacts with BCL2L1 (also known as BCL-XL) to promote apoptosis (Bivona et al, 2006; Barcelo et al, 2013; Jang et al, 2015; reviewed in Ahearn et al, 2018).
Evidence (PubMed): 25713064, 23943869, 29311131, 16483930
Followed by: step 14

Step 14: pS181-S-Farn-Me KRAS4B binds BCL2L1
BCL2L1 + pS181-S-Farn-Me KRAS4B → p-S181-S-Farn-Me KRAS4B:BCL2L1
Location: mitochondrial outer membrane
At the mitochondrial outer membrane, phosphorylated KRAS4B binds BCL2L1 (also known as BCL-XL) to promote apoptosis (Bivona et al, 2006; reviewed in Ahearn et al, 2018).
Where:
  p-S181-S-Farn-Me KRAS4B:BCL2L1 = complex of BCL2L1, pS181-S-Farn-Me KRAS4B
Evidence (PubMed): 29311131, 16483930

Step 15: S-farn Me-HRAS, -NRAS and -KRAS4A are palmitoylated
PALM-CoA [cytosol] + S-Farn Me KRAS4A, HRAS, NRAS [endoplasmic reticulum membrane] → CoA-SH [cytosol] + S-Farn-Me PalmS KRAS4A,HRAS, NRAS [Golgi membrane]
Enzyme or catalyst: ZDHHC9:GOLGA7 [Golgi membrane], protein-cysteine S-palmitoyltransferase activity (active unit: ZDHHC9) (EC 2.3.1.225)
After carboxymethylation, HRAS, NRAS and KRAS4A are palmitoylated on cysteine residues upstream of the CaaX motif (residue C179 in KRAS4A, C181 in NRAS and C181 and C184 in HRAS). KRAS4B lacks upstream cysteine residues and does not undergo palmitoylation (Hancock et al, 1989; Swarthout et al, 2005; reviewed in Gysin et al, 2011; Ahearn et al, 2018). Palmitoylation is catalyzed by the DHHC9:GOLGA7 complex at the Golgi membrane (Swarthout et al, 2008).
Where:
  PALM-CoA = palmitoyl-CoA(4-)
  S-Farn Me KRAS4A, HRAS, NRAS = any of S-Farn-Me HRAS, S-Farn-Me NRAS, S-Farn-Me KRAS4A
  CoA-SH = coenzyme A(4-)
  S-Farn-Me PalmS KRAS4A,HRAS, NRAS = any of S-Farn-Me PalmS KRAS4A, S-Farn-Me PalmS NRAS, S-Farn-Me PalmS HRAS
  S-Farn-Me PalmS KRAS4A: with S-farnesyl-L-cysteine methyl ester at 186, S-palmitoyl-L-cysteine at 180
  S-Farn-Me PalmS NRAS: with S-farnesyl-L-cysteine methyl ester at 186, S-palmitoyl-L-cysteine at 181
  S-Farn-Me PalmS HRAS: with S-farnesyl-L-cysteine methyl ester at 186, S-palmitoyl-L-cysteine at 181, S-palmitoyl-L-cysteine at 184
  ZDHHC9:GOLGA7 = complex of ZDHHC9, GOLGA7
Evidence (PubMed): 16000296, 2661017, 21779505, 29311131
Followed by: step 16

Step 16: mature RAS proteins translocate to plasma membrane
S-Farn-Me PalmS KRAS4A,HRAS, NRAS [Golgi membrane] → S-Farn-Me-PalmS KRAS4A, HRAS, NRAS [plasma membrane]
After farnesylation, C-terminal proteolysis, carboxymethylation and palmitoylation, RAS proteins translocate to the plasma membrane (reviewed in Gysin et al, 2011).
Where:
  S-Farn-Me-PalmS KRAS4A, HRAS, NRAS = any of S-Farn-Me-2xPalmS HRAS, S-Farn-Me-PalmS KRAS4A, S-Farn-Me PalmS NRAS
  S-Farn-Me-2xPalmS HRAS: with S-farnesyl-L-cysteine methyl ester at 186, S-palmitoyl-L-cysteine at 181, S-palmitoyl-L-cysteine at 184
  S-Farn-Me-PalmS KRAS4A: with S-farnesyl-L-cysteine methyl ester at 186, S-palmitoyl-L-cysteine at 180
Evidence (PubMed): 21779505
Followed by: step 18, step 17

Step 17: RAS proteins are depalmitoylated
S-Farn-Me-PalmS KRAS4A, HRAS, NRAS [plasma membrane] + H2O [cytosol] → PALM(-) [cytosol] + S-Farn-Me KRAS4A, HRAS, NRAS [plasma membrane]
Enzyme or catalyst: LYPLA1 dimer, ABHD17A,B,C [cytosol], palmitoyl-(protein) hydrolase activity (EC 3.1.2.22)
Negative regulators: Palmostatin B:LYPLA1 dimer, ABHD17A,B,C [cytosol]
RAS proteins undergo a dynamic palmitoylation and depalmitoylation cycle that regulates their association with membranes and thus their localization and function (Hancock et al, 1989; Swarthout et al, 2005; reviewed in Gysin et al, 2011; Lin et al, 2017; Ahearn et al, 2018). Depalmitoylation is catalyzed by the acyl-protein thioesterase LYPLA1, also known as APT1, or by members of the ABHD17 family (Dekker et al, 2010; Lin and Conibear, 2015; reviewed in Lin et al, 2017).
Where:
  PALM(-) = hexadecanoate
  S-Farn-Me KRAS4A, HRAS, NRAS = any of S-Farn-Me HRAS, S-Farn-Me KRAS4A, S-Farn-Me NRAS
  LYPLA1 dimer, ABHD17A,B,C = any of ABHD17A, LYPLA1 dimer, ABHD17B, ABHD17C
  LYPLA1 dimer = complex of 2 LYPLA1
  Palmostatin B:LYPLA1 dimer, ABHD17A,B,C = complex of LYPLA1 dimer, ABHD17A,B,C, Palmostatin B
  Palmostatin B = Palmostatin B [PubChem Compound:45100481]
Evidence (PubMed): 28630138, 26701913, 16000296, 2661017, 21779505, 29311131, 20418879

Step 18: mature p21 RAS binds GDP
GDP [cytosol] + mature p21 RAS [plasma membrane] → p21 RAS:GDP [plasma membrane]
RAS proteins bind GDP with picomolar affinity as part of the RAS:GTP cycle (reviewed in Hennig et al, 2015; Pei et al, 2019; Prior et al, 2012). RAS proteins in the GDP-bound form are inactive. Interaction with guanine nucleotide exchange factors (GEFs) enhances the slow rate of intrinsic GDP dissociation, allowing GTP to bind and activate the protein (reviewed in Henning et al, 2015).
Where:
  mature p21 RAS = any of S-Farn-Me-PalmS KRAS4A, S-Farn-Me PalmS NRAS, S-Farn-Me-2xPalmS HRAS, S-Farn-Me KRAS4B
  p21 RAS:GDP = complex of GDP, mature p21 RAS
Evidence (PubMed): 28778966, 25781681, 22589270
Leads on, in another pathway, to: Intrinsic nucleotide exchange on RAS (in RAF/MAP kinase cascade)

Step 19: Cysmethynil binds ICMT:Zn2+
ICMT:Zn2+ [endoplasmic reticulum membrane] + Cysmethynil [cytosol] → ICMT:Zn2+:Cysmethynil [endoplasmic reticulum membrane]
Cysmethnil is a small molecule inhibitor of ICMT that has been shown to reduce proliferation of cancer cell lines by promoting apoptosis (Winter-Vann et al, 2005; Wang et al, 2010; Judd et al, 2011; Sun et al, 2016; Manu et al, 2017). Cysmethynil is a poor candidate for clinical trials due to low solubility and other physical characteristics. A number of related small molecule inhibitors with improved physical properties are under investigation (Lau et al, 2014; Ramanujulu et al, 2013).
Evidence (PubMed): 26706195, 21661760, 12750467, 28167504, 24971579, 20622895, 23514631

Step 20: Palmostatin B binds RAS depalmitoylases
LYPLA1 dimer, ABHD17A,B,C + Palmostatin B → Palmostatin B:LYPLA1 dimer, ABHD17A,B,C
Location: cytosol
Palmostatin B binds to acylthioesterases and inhibits their activity, resulting in RAS proteins that are stably palmitoylated (Dekker et al, 2010; Lin and Conibear, 2015; reviewed in Lin et al, 2017). Although this inhibition might be predicted to promote sustained RAS-dependent signaling, in fact interruption of the palmitoylation-depalmitoylation cycle results in generalized redistribution of RAS proteins to all cellular membranes, impairing function (Dekker et al, 2010). Consistent with this, Inhibition of RAS acyl protein thioesterases has been shown to have some use in restricting the proliferation of NRAS-driven melanomas (Rusch et al, 2011; Hedberg et al, 2011; Xu et al, 2012; Vujic et al, 2016).
Evidence (PubMed): 28630138, 21905186, 22144181, 26771141, 26701913, 21905185, 20418879

Step 21: USP17L2 deubiquitinates RCE1
H2O [cytosol] + PolyUb-RCE1 [endoplasmic reticulum membrane] → PolyUb [cytosol] + RCE1 [endoplasmic reticulum membrane]
Enzyme or catalyst: USP17L2 [cytosol], cysteine-type deubiquitinase activity (EC 3.4.19.12)
USP17L2, also known as USP17, deubiquitinates RCE1 (RAS-converting enzyme 1), inactivating it. Loss of RCE1 activity after USP17L2-mediated deubiquitination interferes with RAS localization and function and prevents downstream signaling through the RAF MAP kinase cascade (Burrows et al, 2009).
Where:
  PolyUb = any of K6polyUb, K11polyUb, K48-polyubiquitin, K63polyUb, K27polyUb, K29polyUb, K33polyUb
Evidence (PubMed): 19188362

Members (20): ABHD17A, ABHD17B, ABHD17C, ARL2, BCL2L1, CALM1, FNTA, FNTB, GOLGA7, HRAS, ICMT, KRAS, LYPLA1, NRAS, PDE6D, PRKCQ, PRKG2, RCE1, USP17L2, ZDHHC9